UQCRFS1P1 (Homo sapiens): relations recorded in Comparative Toxicogenomics Database

UQCRFS1P1 is affected by FR900359 [PMID 37730182]; methylparaben [PMID 31745603].